a-pyruvate-dehydrogenase-E2-protein-Nsup (cpd36857) in ModelSEED biochemistry

formula C15H29N2O2R2, charge 1; SMILES *CC(=O)C(CCCCNC(=O)CCCCCCC)[NH2+]*

Synonyms: a [pyruvate dehydrogenase E2 protein] N6-octanoyl-L-lysine

MetaCyc a-pyruvate-dehydrogenase-E2-protein-Nsup

Formed in:
- Octanoyl-CoA + pyruvate-dehydrogenase-E2-lipoyl-carrier <=> CoA + H+ + a-pyruvate-dehydrogenase-E2-protein-Nsup (rxn48124)
Consumed in:
- 2 S-Adenosyl-L-methionine + 2 Reduced-2Fe-2S-Ferredoxins + 2 Sulfurated-Sulfur-Acceptors + a-pyruvate-dehydrogenase-E2-protein-Nsup <=> 2 L-Methionine + 2 H+ + 2 5'-Deoxyadenosine + 2 Oxidized-2Fe-2S-Ferredoxins + Pyruvate-dehydrogenase-lipoate + 2 Unsulfurated-Sulfur-Acceptors (rxn42726)